Pathway figure: PPI network analysis
Paper: Identification of key genes and pathways in calcific aortic valve disease by bioinformatics analysis. Yiran Zhang, et al. J Thorac Dis. 2019 Dec;11(12):5417-5426. PMC6988017, F3
Candidate Homo sapiens genes, from OCR of the figure and alias matching: HIBCH, SPTBN1, EHBP1, CXCL16, ALDH2, SMOC2, CCL19, KLF4, ECHDC2, PLAUR, THY1, SPP1, LPAR1, CTHRC1, PLAU, IBSP, VWF, GSN, SLAMF8, ITGB2, TYROBP, CD14, VCAM1, WAS, RHOB, F5, RHOU, CD53, NCF4, CYBA, PLOD2, SERPINA1, RAC2, ARHGAP30, FOXO1, OPA1, CD74, ABLIM1, HLA-DRA, HLA-DMB, PLCE1, HLA-DMA, MMP9

Caption: PPI network analysis. (A) Protein-protein interaction network of DEGs. Red nodes represent up-regulated genes and green nodes represent down-regulated genes. The size of each node is positively correlated with the degree of interaction. The width of each edge is positively correlated with the combined score; (B) pathway enrichment analysis of the top 5 hub genes. DEG, differentially expressed gene; PPI, protein-protein interaction.
